Organism: Homo sapiens
Cofactors: Zinc
EC: 3.5.4.12

## Function
Supplies the nucleotide substrate for thymidylate synthetase.

## Reactions catalysed
dCMP + Water => dUMP + Ammonia
Gemcitabine Monophosphate + Water => Difluorodeoxyuridine monophosphate + Ammonia

Enzyme or complex: Deoxycytidylate deaminase (DCTD, UniProt P32321)